FPK1 (SGD:S000005330)
Organism: Saccharomyces cerevisiae S288C
Type: Gene Ontology causal activity model

Annotated activities:
- FPK1 acts in positive regulation of phospholipid translocation [PMID 18199685]
- FPK1 acts in response to pheromone triggering conjugation with cellular fusion [PMID 11337509]
- FPK1 acts in positive regulation of clathrin-dependent endocytosis [PMID 28069741]
- FPK1 has protein kinase activity; input DRS2 [PMID 18199685]
- FPK1 has protein kinase activity; input DNF3 [PMID 18199685]
- FPK1 has protein kinase activity; input DNF2 [PMID 18199685]
- FPK1 has protein kinase activity; input DNF1 [PMID 18199685]
- FPK1 has protein serine/threonine kinase activity; input AKL1 [PMID 28069741]
- FPK1 has protein serine/threonine kinase activity; input YPK1 [PMID 19966303]
Other statements:
- FPK1 (located in cytoplasm) [PMID 18199685]
- FPK1 (located in mating projection tip) [PMID 25378585]
- FPK1 (located in plasma membrane) [PMID 19966303]